sty1
Schizosaccharomyces pombe, Gene Ontology annotations (PomBase)

Regulator gene: SPAC24B11.06c, mitogen-activated protein kinase Sty1

Targets (8):
- atf1 (SPBC29B5.01), Atf-CREB family transcription factor Atf1: target of MAP kinase activity, direct assay, PMID 10398679; target of MAP kinase activity, direct assay, during or as part of cellular response to oxidative stress, PMID 12080074; target of MAP kinase activity, direct assay, PMID 18272791; target of MAP kinase activity, direct assay, during or as part of cellular hyperosmotic salinity response, positive regulation of transcription by RNA polymerase II, PMID 8824587; target of MAP kinase activity, direct assay, PMID 8824588; target of MAP kinase activity, direct assay, PMID 9136929; target of MAP kinase activity, direct assay, PMID 9251044; target of MAP kinase activity, direct assay, during or as part of cellular response to heat, PMID 9450957
- cmk2 (SPAC23A1.06c), MAPK-activated protein kinase Cmk2: target of MAP kinase activity, direct assay, during or as part of cellular response to oxidative stress, PMID 11886858
- srk1 (SPCC1322.08), MAPK-activated protein kinase Srk1: target of MAP kinase activity, direct assay, during or as part of cellular response to oxidative stress, PMID 12080074; target of MAP kinase activity, direct assay, during or as part of cellular hyperosmotic salinity response, negative regulation of G2/M transition of mitotic cell cycle, PMID 18272791
- rum1 (SPBC32F12.09), CDK inhibitor Rum1: target of MAP kinase activity, direct assay, PMID 12135491
- csx1 (SPAC17A2.09c), RNA-binding protein Csx1: target of MAP kinase activity, experiment, during or as part of cellular response to oxidative stress, PMID 14633985
- lsk1 (SPAC2F3.15), P-TEFb-associated cyclin-dependent protein kinase Lsk1: target of MAP kinase activity, direct assay, during or as part of regulation of conjugation with cellular fusion, positive regulation of transcription initiation by RNA polymerase II, PMID 22144909
- cdr1 (SPAC644.06c), serine/threonine protein kinase (NIM1 family) Cdr1/Nim1: target of MAP kinase activity, direct assay, during or as part of cellular hyperosmotic salinity response, PMID 28924043
- rnc1 (SPCC757.09c), RNA-binding protein Rnc1: target of MAP kinase activity, direct assay, PMID 31911490
